An enzyme

[Reaction]
  propane-1,2-diol = propanal + H2O

[Reactions in KEGG]
  Propane-1,2-diol <=> Propanal + H2O (R02376)

[Substrates]
  propane-1,2-diol

[Products]
  propanal; H2O

[Pathways]
  Propanoate metabolism (map00640)
  Metabolic pathways (map01100)

This enzyme is propanediol dehydratase.
EC 4.2.1.28
Class: Lyases > Carbon-oxygen lyases > Hydro-lyases
Systematic name: propane-1,2-diol hydro-lyase (propanal-forming)
Also called: meso-2,3-butanediol dehydrase; diol dehydratase; DL-1,2-propanediol hydro-lyase; diol dehydrase; adenosylcobalamin-dependent diol dehydratase; propanediol dehydrase; coenzyme B12-dependent diol dehydrase; 1,2-propanediol dehydratase; dioldehydratase; propane-1,2-diol hydro-lyase; RiDD

[Comment]
  Two different forms of the enzyme have been described. One form requires a cobamide cofactor, while the other is a glycyl radical enzyme. The cobamide-dependent enzyme has been shown to also dehydrate ethylene glycol to acetaldehyde.

[Orthologs]
  propanediol dehydratase medium subunit (pduD, K13919)
  propanediol dehydratase large subunit (pduC, K01699)
  propanediol dehydratase small subunit (pduE, K13920)

[History]
  EC 4.2.1.28 created 1965

[References]
  ABELES RH and LEE HA Jr. An intramolecular oxidation-reduction requiring a cobamide coenzyme. J Biol Chem 236:2347-50 (1961) PMID:13680987
  LEE HA Jr and ABELES RH. Purification and properties of dioldehydrase, and enzyme requiring a cobamide coenzyme. J Biol Chem 238:2367-73 (1963) PMID:13929077
  Forage RG and Foster MA. Glycerol fermentation in Klebsiella pneumoniae: functions of the coenzyme B12-dependent glycerol and diol dehydratases. J Bacteriol 149:413-9 (1982) PMID:7035429
  LaMattina JW et al. 1,2-Propanediol Dehydration in Roseburia inulinivorans: STRUCTURAL BASIS FOR SUBSTRATE AND ENANTIOMER SELECTIVITY. J Biol Chem 291:15515-26 (2016) PMID:27252380
